sodium arsenite (part 2 of 3)
Caenorhabditis elegans, Comparative Toxicogenomics Database, MeSH C017947

- [SKN-1 protein co-treated with sodium arsenite] results in increased expression of FBXA-116 mRNA (PMID 19575768)
- [SKN-1 protein co-treated with sodium arsenite] results in increased expression of FBXA-46 mRNA (PMID 19575768)
- [SKN-1 protein co-treated with sodium arsenite] results in increased expression of FBXA-60 mRNA (PMID 19575768)
- [sodium arsenite results in increased abundance of Arsenic] which results in decreased expression of FDGT-1 mRNA (PMID 32142838)
- [sodium arsenite results in increased abundance of arsenite] which results in decreased expression of FEH-1 mRNA (PMID 23534459)
- [sodium arsenite results in increased abundance of arsenite] which results in decreased expression of GAD-2 mRNA (PMID 23534459)
- GCY-2 mRNA promotes the reaction [sodium arsenite results in increased expression of GCS-1 protein] (PMID 25204677)
- GRD-6 mRNA promotes the reaction [sodium arsenite results in increased expression of GCS-1 protein] (PMID 25204677)
- HPO-26 mRNA promotes the reaction [sodium arsenite results in increased expression of GCS-1 protein] (PMID 25204677)
- HRG-13 mRNA promotes the reaction [sodium arsenite results in increased expression of GCS-1 protein] (PMID 25204677)
- INX-9 mRNA promotes the reaction [sodium arsenite results in increased expression of GCS-1 protein] (PMID 25204677)
- LET-653 mRNA promotes the reaction [sodium arsenite results in increased expression of GCS-1 protein] (PMID 25204677)
- LMTR-5 mRNA promotes the reaction [sodium arsenite results in increased expression of GCS-1 protein] (PMID 25204677)
- MAOC-1 mRNA promotes the reaction [sodium arsenite results in increased expression of GCS-1 protein] (PMID 25204677)
- MDH-1 mRNA promotes the reaction [sodium arsenite results in increased expression of GCS-1 protein] (PMID 25204677)
- MES-3 mRNA promotes the reaction [sodium arsenite results in increased expression of GCS-1 protein] (PMID 25204677)
- MTHF-1 mRNA promotes the reaction [sodium arsenite results in increased expression of GCS-1 mRNA] (PMID 25204677)
- MTHF-1 mRNA promotes the reaction [sodium arsenite results in increased expression of GCS-1 protein] (PMID 25204677)
- NAP-1 mRNA promotes the reaction [sodium arsenite results in increased expression of GCS-1 protein] (PMID 25204677)
- NDC-80 mRNA promotes the reaction [sodium arsenite results in increased expression of GCS-1 protein] (PMID 25204677)
- NHR-59 mRNA promotes the reaction [sodium arsenite results in increased expression of GCS-1 protein] (PMID 25204677)
- NSY-1 mRNA promotes the reaction [sodium arsenite promotes the reaction [PRDX-2 gene mutant form results in increased expression of GCS-1 protein]] (PMID 25204677)
- NSY-1 mRNA promotes the reaction [sodium arsenite results in increased expression of GCS-1 protein] (PMID 25204677)
- NTL-2 mRNA promotes the reaction [sodium arsenite results in increased expression of GCS-1 protein] (PMID 25204677)
- PBRM-1 mRNA promotes the reaction [sodium arsenite results in increased expression of GCS-1 protein] (PMID 25204677)
- PKC-1 mRNA promotes the reaction [sodium arsenite results in increased expression of GCS-1 protein] (PMID 25204677)
- PRP-18 mRNA promotes the reaction [sodium arsenite results in increased expression of GCS-1 protein] (PMID 25204677)
- PRX-12 mRNA promotes the reaction [sodium arsenite results in increased expression of GCS-1 protein] (PMID 25204677)
- PTC-2 mRNA promotes the reaction [sodium arsenite results in increased expression of GCS-1 protein] (PMID 25204677)
- R13H4.7 mRNA promotes the reaction [sodium arsenite results in increased expression of GCS-1 protein] (PMID 25204677)
- RACK-1 mRNA promotes the reaction [sodium arsenite results in increased expression of GCS-1 protein] (PMID 25204677)
- RNP-5 mRNA promotes the reaction [sodium arsenite results in increased expression of GCS-1 protein] (PMID 25204677)
- SDC-2 mRNA promotes the reaction [sodium arsenite results in increased expression of GCS-1 protein] (PMID 25204677)
- [SKN-1 protein co-treated with sodium arsenite] results in increased expression of GCS-1 mRNA (PMID 19575768)
- SMA-4 mRNA promotes the reaction [sodium arsenite results in increased expression of GCS-1 protein] (PMID 25204677)
- sodium arsenite promotes the reaction [PRDX-2 gene mutant form results in increased expression of GCS-1 protein] (PMID 25204677)
- SRBC-16 mRNA promotes the reaction [sodium arsenite results in increased expression of GCS-1 protein] (PMID 25204677)
- SRM-1 mRNA promotes the reaction [sodium arsenite results in increased expression of GCS-1 mRNA] (PMID 25204677)
- SRM-1 mRNA promotes the reaction [sodium arsenite results in increased expression of GCS-1 protein] (PMID 25204677)
- SRW-111 mRNA promotes the reaction [sodium arsenite results in increased expression of GCS-1 protein] (PMID 25204677)
- SYF-2 mRNA promotes the reaction [sodium arsenite results in increased expression of GCS-1 protein] (PMID 25204677)
- T12D8.5 mRNA promotes the reaction [sodium arsenite results in increased expression of GCS-1 protein] (PMID 25204677)
- T26A5.2 mRNA promotes the reaction [sodium arsenite results in increased expression of GCS-1 protein] (PMID 25204677)
- T26A8.4 mRNA promotes the reaction [sodium arsenite results in increased expression of GCS-1 protein] (PMID 25204677)
- THOC-2 mRNA promotes the reaction [sodium arsenite results in increased expression of GCS-1 mRNA] (PMID 25204677)
- THOC-2 mRNA promotes the reaction [sodium arsenite results in increased expression of GCS-1 protein] (PMID 25204677)
- TIR-1 mRNA promotes the reaction [sodium arsenite promotes the reaction [PRDX-2 gene mutant form results in increased expression of GCS-1 protein]] (PMID 25204677)
- TIR-1 mRNA promotes the reaction [sodium arsenite results in increased expression of GCS-1 protein] (PMID 25204677)
- UFD-2 mRNA promotes the reaction [sodium arsenite results in increased expression of GCS-1 mRNA] (PMID 25204677)
- UFD-2 mRNA promotes the reaction [sodium arsenite results in increased expression of GCS-1 protein] (PMID 25204677)
- UNC-22 mRNA promotes the reaction [sodium arsenite results in increased expression of GCS-1 protein] (PMID 25204677)
- [sodium arsenite results in increased abundance of arsenite] which results in decreased expression of GLB-6 mRNA (PMID 23534459)
- [sodium arsenite results in increased abundance of arsenite] which results in decreased expression of GLF-1 mRNA (PMID 23534459)
- [sodium arsenite results in increased abundance of arsenite] which results in decreased expression of GLR-1 mRNA (PMID 23534459)
- [SKN-1 protein co-treated with sodium arsenite] results in increased expression of GLRX-10 mRNA (PMID 19575768)
- [sodium arsenite results in increased abundance of arsenite] which results in decreased expression of GMAP-2 mRNA (PMID 23534459)
- [sodium arsenite results in increased abundance of arsenite] which results in decreased expression of GMAP-3 mRNA (PMID 23534459)
- [sodium arsenite results in increased abundance of arsenite] which results in decreased expression of GRD-13 mRNA (PMID 23534459)
- [sodium arsenite results in increased abundance of arsenite] which results in decreased expression of GRD-14 mRNA (PMID 23534459)
- [sodium arsenite results in increased abundance of arsenite] which results in decreased expression of GRD-6 mRNA (PMID 23534459)
- [sodium arsenite results in increased abundance of arsenite] which results in decreased expression of GRL-15 mRNA (PMID 23534459)
- [sodium arsenite results in increased abundance of arsenite] which results in decreased expression of GRL-16 mRNA (PMID 23534459)
- [sodium arsenite results in increased abundance of arsenite] which results in decreased expression of GRL-5 mRNA (PMID 23534459)
- [sodium arsenite results in increased abundance of arsenite] which results in decreased expression of GRL-7 mRNA (PMID 23534459)
- [sodium arsenite results in increased abundance of arsenite] which results in increased expression of GRSP-1 mRNA (PMID 23534459)
- [SKN-1 protein co-treated with sodium arsenite] results in increased expression of GST-1 mRNA (PMID 19575768)
- [SKN-1 protein co-treated with sodium arsenite] results in increased expression of GST-10 mRNA (PMID 19575768)
- [SKN-1 protein co-treated with sodium arsenite] results in increased expression of GST-12 mRNA (PMID 19575768)
- [SKN-1 protein co-treated with sodium arsenite] results in increased expression of GST-13 mRNA (PMID 19575768)
- [SKN-1 protein co-treated with sodium arsenite] results in increased expression of GST-14 mRNA (PMID 19575768)
- [SKN-1 protein co-treated with sodium arsenite] results in increased expression of GST-35 mRNA (PMID 19575768)
- [SKN-1 protein co-treated with sodium arsenite] results in increased expression of GST-38 mRNA (PMID 19575768)
- [SKN-1 protein co-treated with sodium arsenite] results in increased expression of GST-39 mRNA (PMID 19575768)
- [SKN-1 protein co-treated with sodium arsenite] results in increased expression of GST-4 mRNA (PMID 19575768)
- UFD-2 mRNA promotes the reaction [sodium arsenite results in increased expression of GST-4 mRNA] (PMID 25204677)
- [SKN-1 protein co-treated with sodium arsenite] results in increased expression of GST-5 mRNA (PMID 19575768)
- [SKN-1 protein co-treated with sodium arsenite] results in increased expression of GST-6 mRNA (PMID 19575768)
- MTHF-1 mRNA promotes the reaction [sodium arsenite results in increased expression of GST-7 mRNA] (PMID 25204677)
- [SKN-1 protein co-treated with sodium arsenite] results in increased expression of GST-7 mRNA (PMID 19575768)
- THOC-2 mRNA promotes the reaction [sodium arsenite results in increased expression of GST-7 mRNA] (PMID 25204677)
- TIR-1 mRNA promotes the reaction [sodium arsenite results in increased expression of GST-7 mRNA] (PMID 25204677)
- UFD-2 mRNA promotes the reaction [sodium arsenite results in increased expression of GST-7 mRNA] (PMID 25204677)
- [SKN-1 protein co-treated with sodium arsenite] results in increased expression of GST-8 mRNA (PMID 19575768)
- GSTO-1 protein results in decreased susceptibility to sodium arsenite (PMID 17901115)
- [SKN-1 protein co-treated with sodium arsenite] results in increased expression of GSTO-2 mRNA (PMID 19575768)
- [sodium arsenite results in increased abundance of arsenite] which results in decreased expression of H10E21.4 mRNA (PMID 23534459)
- [SKN-1 protein co-treated with sodium arsenite] results in increased expression of HIS-66 mRNA (PMID 19575768)
- [SKN-1 protein co-treated with sodium arsenite] results in increased expression of HIS-8 mRNA (PMID 19575768)
- [SKN-1 protein co-treated with sodium arsenite] results in increased expression of HMT-1 mRNA (PMID 19575768)
- [sodium arsenite results in increased abundance of arsenite] which results in increased expression of HPO-18 mRNA (PMID 23534459)
- [sodium arsenite results in increased abundance of arsenite] which results in decreased expression of HPO-36 mRNA (PMID 23534459)
- [sodium arsenite results in increased abundance of arsenite] which results in decreased expression of IDPC-1 mRNA (PMID 23534459)
- [sodium arsenite results in increased abundance of arsenite] which results in decreased expression of IDPC-2 mRNA (PMID 23534459)
- [sodium arsenite results in increased abundance of arsenite] which results in decreased expression of IDPC-4 mRNA (PMID 23534459)
- [sodium arsenite results in increased abundance of arsenite] which results in decreased expression of IFP-1 mRNA (PMID 23534459)
- [sodium arsenite results in increased abundance of arsenite] which results in increased expression of INS-19 mRNA (PMID 23534459)
- [sodium arsenite results in increased abundance of arsenite] which results in decreased expression of INX-6 mRNA (PMID 23534459)
- [sodium arsenite results in increased abundance of arsenite] which results in increased expression of IRLD-23 mRNA (PMID 23534459)
- ISP-1 gene mutant form results in increased susceptibility to sodium arsenite (PMID 27208080)
- [sodium arsenite results in increased abundance of arsenite] which results in increased expression of K06A4.7 mRNA (PMID 23534459)
- [sodium arsenite results in increased abundance of arsenite] which results in increased expression of KBP-4 mRNA (PMID 23534459)
- LET-653 mRNA results in decreased susceptibility to sodium arsenite (PMID 25204677)
- [sodium arsenite results in increased abundance of arsenite] which results in decreased expression of LGC-21 mRNA (PMID 23534459)
- [sodium arsenite results in increased abundance of arsenite] which results in decreased expression of LGC-30 mRNA (PMID 23534459)
- [sodium arsenite results in increased abundance of arsenite] which results in decreased expression of LGC-34 mRNA (PMID 23534459)
- [SKN-1 protein co-treated with sodium arsenite] results in increased expression of MBF-1 mRNA (PMID 19575768)
- MDH-1 mRNA results in decreased susceptibility to sodium arsenite (PMID 25204677)
- [sodium arsenite results in increased abundance of arsenite] which results in decreased expression of MEC-1 mRNA (PMID 23534459)
- [sodium arsenite results in increased abundance of arsenite] which results in decreased expression of MEC-2 mRNA (PMID 23534459)
- [SKN-1 protein co-treated with sodium arsenite] results in increased expression of MED-1 mRNA (PMID 19575768)
- MEV-1 gene mutant form results in increased susceptibility to sodium arsenite (PMID 27208080)
- [sodium arsenite results in increased abundance of arsenite] which results in decreased expression of MLT-9 mRNA (PMID 23534459)
- [sodium arsenite results in increased abundance of arsenite] which results in increased expression of MOA-2 mRNA (PMID 23534459)
- [sodium arsenite results in increased abundance of arsenite] which results in decreased expression of MPK-2 mRNA (PMID 23534459)
- [sodium arsenite results in increased abundance of arsenite] which results in increased expression of MRPL-36 mRNA (PMID 23534459)
- [sodium arsenite results in increased abundance of arsenite] which results in increased expression of MTL-2 mRNA (PMID 23534459)
- [sodium arsenite results in increased abundance of arsenite] which results in decreased expression of MYO-2 mRNA (PMID 23534459)
- [sodium arsenite results in increased abundance of arsenite] which results in decreased expression of MYO-6 mRNA (PMID 23534459)
- [sodium arsenite results in increased abundance of arsenite] which results in decreased expression of NAS-30 mRNA (PMID 23534459)
- [sodium arsenite results in increased abundance of arsenite] which results in decreased expression of NAS-38 mRNA (PMID 23534459)
- NEKL-2 protein affects the susceptibility to sodium arsenite (PMID 17964427)
- [SKN-1 protein co-treated with sodium arsenite] results in increased expression of NIT-1 mRNA (PMID 19575768)
- [sodium arsenite results in increased abundance of arsenite] which results in increased expression of NLP-27 mRNA (PMID 23534459)
- [sodium arsenite results in increased abundance of arsenite] which results in increased expression of NLP-28 mRNA (PMID 23534459)
- [sodium arsenite results in increased abundance of arsenite] which results in increased expression of NLP-29 mRNA (PMID 23534459)
- [sodium arsenite results in increased abundance of arsenite] which results in increased expression of NLP-30 mRNA (PMID 23534459)
- [sodium arsenite results in increased abundance of arsenite] which results in increased expression of NLP-31 mRNA (PMID 23534459)
- [sodium arsenite results in increased abundance of arsenite] which results in increased expression of NLP-33 mRNA (PMID 23534459)
- [sodium arsenite results in increased abundance of arsenite] which results in increased expression of NLP-39 mRNA (PMID 23534459)
- [SKN-1 protein co-treated with sodium arsenite] results in increased expression of NSPA-3 mRNA (PMID 19575768)
- [SKN-1 protein co-treated with sodium arsenite] results in increased expression of NSPA-5 mRNA (PMID 19575768)
- [SKN-1 protein co-treated with sodium arsenite] results in increased expression of NSPA-8 mRNA (PMID 19575768)
- [SKN-1 protein co-treated with sodium arsenite] results in increased expression of NSPA-9 mRNA (PMID 19575768)
- [sodium arsenite results in increased abundance of arsenite] which results in decreased expression of NSPC-17 mRNA (PMID 23534459)
- [sodium arsenite results in increased abundance of arsenite] which results in increased expression of NSPE-1 mRNA (PMID 23534459)
- [sodium arsenite results in increased abundance of arsenite] which results in decreased expression of NSSP-66 mRNA (PMID 23534459)
- NSY-1 mRNA promotes the reaction [sodium arsenite results in increased phosphorylation of PMK-1 mRNA] (PMID 25204677)
- NSY-1 mRNA results in decreased susceptibility to sodium arsenite (PMID 25204677)
- NUO-6 gene mutant form results in increased susceptibility to sodium arsenite (PMID 27208080)
- [sodium arsenite results in increased abundance of arsenite] which results in decreased expression of OLRN-1 mRNA (PMID 23534459)
- [sodium arsenite results in increased abundance of arsenite] which results in decreased expression of OSM-9 mRNA (PMID 23534459)
- [sodium arsenite results in increased abundance of arsenite] which results in increased expression of OSTF-4 mRNA (PMID 23534459)
- [sodium arsenite results in increased abundance of arsenite] which results in decreased expression of PANA-1 mRNA (PMID 23534459)
- [SKN-1 protein co-treated with sodium arsenite] results in increased expression of PCBD-1 mRNA (PMID 19575768)
- [SKN-1 protein co-treated with sodium arsenite] results in increased expression of PCP-2 mRNA (PMID 19575768)
- [SKN-1 protein co-treated with sodium arsenite] results in increased expression of PCP-4 mRNA (PMID 19575768)
- PDHK-2 protein affects the susceptibility to sodium arsenite (PMID 17964427)
- [sodium arsenite results in increased abundance of arsenite] which results in decreased expression of PHAT-2 mRNA (PMID 23534459)
- [sodium arsenite results in increased abundance of arsenite] which results in decreased expression of PHAT-4 mRNA (PMID 23534459)
- [sodium arsenite results in increased abundance of arsenite] which results in decreased expression of PHAT-5 mRNA (PMID 23534459)
- PMK-1 mRNA results in decreased susceptibility to sodium arsenite (PMID 25204677)
- TIR-1 mRNA promotes the reaction [sodium arsenite results in increased phosphorylation of PMK-1 mRNA] (PMID 25204677)
- [sodium arsenite results in increased abundance of arsenite] which results in decreased expression of PQN-71 mRNA (PMID 23534459)
- [sodium arsenite results in increased abundance of arsenite] which results in decreased expression of PQN-74 mRNA (PMID 23534459)
- [PRDX-2 protein affects the localization of and results in decreased activity of SKN-1 protein] which results in increased susceptibility to sodium arsenite (PMID 25808059)
- PRDX-2 protein results in increased susceptibility to sodium arsenite (PMID 25808059)
- [SKN-1 protein co-treated with sodium arsenite] results in increased expression of PTPS-1 mRNA (PMID 19575768)
- [sodium arsenite results in increased abundance of arsenite] which results in decreased expression of PTR-18 mRNA (PMID 23534459)
- [sodium arsenite results in increased abundance of arsenite] which results in decreased expression of QUI-1 mRNA (PMID 23534459)
- [sodium arsenite results in increased abundance of arsenite] which results in decreased expression of R05A10.1 mRNA (PMID 23534459)
- R12B2.6 mRNA results in decreased susceptibility to sodium arsenite (PMID 25204677)
- [sodium arsenite results in increased abundance of arsenite] which results in decreased expression of R12E2.7 mRNA (PMID 23534459)
- [sodium arsenite results in increased abundance of arsenite] which results in decreased expression of R74.2 mRNA (PMID 23534459)
- [sodium arsenite results in increased abundance of arsenite] which results in decreased expression of RAM-2 mRNA (PMID 23534459)
- [sodium arsenite results in increased abundance of arsenite] which results in increased expression of RBM-3.1 mRNA (PMID 23534459)
- [sodium arsenite results in increased abundance of arsenite] which results in decreased expression of ROL-6 mRNA (PMID 23534459)
- [sodium arsenite results in increased abundance of arsenite] which results in decreased expression of ROL-8 mRNA (PMID 23534459)
- [sodium arsenite results in increased abundance of arsenite] which results in increased expression of ROMO-1 mRNA (PMID 23534459)
- [sodium arsenite results in increased abundance of arsenite] which results in increased expression of RPB-10 mRNA (PMID 23534459)
- [sodium arsenite results in increased abundance of arsenite] which results in increased expression of RPB-12 mRNA (PMID 23534459)
